Caption: Dynamic regulations between sugar signaling, meristem maintenance, and the flowering network at the Arabidopsis SAM. A) Timing of SAM morphology throughout the floral transition. B) 1: Sugar C) signaling through the T6P pathway plays a central role in the induction of flowering in leaves via FT (downstream of the photoperiod pathway), but also at the SAM. 2: During vegetative development, SAM maintenance is controlled by WUS and CLV3 in a negative feedback loop. At floral transition, increased sucrose flux to the SAM and activity of the T6P pathway uncouples this regulation apart from its effect on the miR156/SPL module (age pathway). 3: This results in a spatial relocation of the WUS expression domain and doming and induces SOC1 (floral integrator network). 4: WUS induces SPL4 in the SAM center, which in turn represses WUS constituting a transient negative feedback loop. This allows the system to swing back, supported by WUS directly inducing TPPJ in the outer SAM layers. C) Impact of the T6P pathway on growth. leaf primordium (lp), flower primordium (fp), vegetative (V), transition (T), and inflorescence (I) SAM, florigen activation complex (FAC)
Paper: The trehalose 6-phosphate pathway coordinates dynamic changes at the shoot apical meristem in Arabidopsis thaliana. Magdalena Musialak-Lange, et al. Plant Physiol. 2025 Sep;199(1). PMC12415856, F7
Pathway figure: Dynamic regulations between sugar signaling, meristem maintenance, and the flowering network at the Arabidopsis SAM
